Suppression of TAK1 pathway by shear stress counteracts the inflammatory endothelial cell phenotype induced by oxidative stress and TGFB1
Suppression of TAK1 pathway by shear stress counteracts the inflammatory endothelial cell phenotype induced by oxidative stress and TGF-β1. Ee Soo Lee, et al. Sci Rep. 2017;7:42487. PMC5314358, F8

ROS derived from mitochondria reduce NO bioavailability, impair NO-mediated signalling and induce the activation of inflammatory signalling, such as NFκB and p38 MAPK pathways. Shear stress attenuates ROS generation and increases NO bioavailability via the ERK5 pathway. Shear stress represses TGF-β1-induced inflammatory activation by suppressing p38 MAPK and NFκB signalling which act downstream of TAK1, in a manner independent of ERK5, redox poise and ALK5 kinase activity. Shear stress may attenuate the canonical ALK5/SMAD pathway via the upregulation of inhibitory SMADs, i.e. SMAD6 and SMAD7.

Possible Homo sapiens genes, matched automatically to the figure's text: TRAF6, SMAD2, SMAD7, SMAD6, KLF2, KLF4, SELE, CXCL8, ICAM1, CCL2, VCAM1, TAGLN
